ledipasvir
Homo sapiens, Comparative Toxicogenomics Database, MeSH C586541

Ledipasvir binds to protein:
- ABCG2 (PMID 33954893)
